Reactions recorded in ECMDB (Escherichia coli K-12 MG1655)

Pyridoxine 5'-phosphate + Oxygen <=> Hydrogen peroxide + Pyridoxal 5'-phosphate (R00278)
UDP-Glucose + Water + 2 NAD <=> Uridine diphosphate glucuronic acid + 2 NADH + 2 Hydrogen ion (R00286)
UDP-Glucose + Water <=> Uridine 5'-monophosphate + Glucose 1-phosphate (R00287)
Uridine triphosphate + Glucose 1-phosphate <=> Pyrophosphate + UDP-Glucose (R00289)
Adenosine triphosphate + D-Glucose <=> ADP + D-Hexose 6-phosphate + Glucose 6-phosphate (R00299)
Protoporphyrin IX + Fe2+ <=> Heme + 2 Hydrogen ion + Fe2+ (R00310)
Adenosine triphosphate + Acetic acid <=> Pyrophosphate + Acetyl adenylate (R00316)
Acetylphosphate + Water <=> Acetic acid + Phosphate (R00317)
Phosphonoacetate + Water <=> Acetic acid + Phosphate (R00318)
Phosphate + Oxalacetic acid <=> Water + Phosphoenolpyruvic acid + Carbon dioxide (R00345)
Citric acid + Coenzyme A <=> Acetyl-CoA + Water + Oxalacetic acid (R00351)
Water + PGP(16:1(9Z)/16:1(9Z)) => PG(16:1(9Z)/16:1(9Z)) + Phosphate (PMID 21988831)
L-Aspartic acid + Water + Oxygen <=> Oxalacetic acid + Ammonia + Hydrogen peroxide (R00357)
dATP + DNA <=> Pyrophosphate + DNA (R00375)
dGTP + DNA <=> Pyrophosphate + DNA (R00376)
dCTP + DNA <=> Pyrophosphate + DNA (R00377)
Thymidine 5'-triphosphate + DNA <=> Pyrophosphate + DNA (R00378)
Succinic acid + FAD <=> FADH2 + Fumaric acid (R00408)
Water + PGP(18:0/18:0) => PG(18:0/18:0) + Phosphate (PMID 21988831)
Succinic acid + Acceptor <=> Fumaric acid + Reduced acceptor (R00412)
Uridine diphosphate-N-acetylglucosamine + Water <=> N-Acetylmannosamine + Uridine 5'-diphosphate (R00414)
Uridine triphosphate + Glucosamine-1P <=> Pyrophosphate + Uridine diphosphate-N-acetylglucosamine (R00416)
Guanosine triphosphate + 3 Water <=> Formic acid + 2,5-Diamino-6-hydroxy-4-(5-phosphoribosylamino)pyrimidine + Pyrophosphate (R00425)
Guanosine triphosphate + Water <=> Guanosine monophosphate + Pyrophosphate (R00426)
Guanosine triphosphate + Water <=> Formamidopyrimidine nucleoside triphosphate (R00428)
Adenosine triphosphate + Guanosine triphosphate <=> Adenosine monophosphate + Guanosine 3'-diphosphate 5'-triphosphate (R00429)
Guanosine triphosphate + Pyruvic acid <=> Guanosine diphosphate + Phosphoenolpyruvic acid (R00430)
Guanosine triphosphate <=> Cyclic GMP + Pyrophosphate (R00434)
Adenosine triphosphate + RNA <=> Pyrophosphate + RNA (R00435)
RNA + Phosphate <=> RNA + Uridine 5'-diphosphate (R00438)
RNA + Phosphate <=> RNA + Guanosine diphosphate (R00439)
Guanosine triphosphate + RNA <=> Pyrophosphate + RNA (R00441)
Cytidine triphosphate + RNA <=> Pyrophosphate + RNA (R00442)
Uridine triphosphate + RNA <=> Pyrophosphate + RNA (R00443)
Water + PGP(18:1(11Z)/18:1(11Z)) => PG(18:1(11Z)/18:1(11Z)) + Phosphate (PMID 21988831)
Meso-2,6-Diaminoheptanedioate <=> L-Lysine + Carbon dioxide (R00451; PMID 22102590)
L-Lysine <=> Cadaverine + Carbon dioxide (R00462)
Glycolic acid + NADP <=> Glyoxylic acid + NADPH + Hydrogen ion (R00465)
(S)-Ureidoglycolic acid + Water <=> Glyoxylic acid + 2 Ammonia + Carbon dioxide (R00469; PMID 22102590)
4-Hydroxy-2-oxoglutaric acid <=> Pyruvic acid + Glyoxylic acid (R00470; PMID 22102590)
D-4-Hydroxy-2-oxoglutarate <=> Pyruvic acid + Glyoxylic acid (R00471)
L-Malic acid + Coenzyme A <=> Acetyl-CoA + Water + Glyoxylic acid (R00472)
Glycolic acid + Oxygen <=> Glyoxylic acid + Hydrogen peroxide (R00475)
2-Dehydropantoate + Hydrogen ion + NADPH <=> NADP + (R)-Pantoate (R02472; PMID 22102590, 21988831)
L-Aspartic acid + Oxygen <=> Iminoaspartic acid + Hydrogen peroxide (R00481)
Adenosine triphosphate + L-Aspartic acid + Ammonia <=> Adenosine monophosphate + Pyrophosphate + L-Asparagine (R00483)
L-Asparagine + Water <=> L-Aspartic acid + Ammonia (R00485)
L-Aspartic acid <=> beta-Alanine + Carbon dioxide (R00489)
L-Aspartic acid <=> Fumaric acid + Ammonia (R00490)
Glutathione + Water <=> Cysteinylglycine + L-Glutamate (R00494)
Adenosine triphosphate + gamma-Glutamylcysteine + Glycine <=> ADP + Phosphate + Glutathione (R00497)
Phosphoadenosine phosphosulfate + Water <=> Adenosine phosphosulfate + Phosphate (R00508)
Adenosine triphosphate + Adenosine phosphosulfate <=> ADP + Phosphoadenosine phosphosulfate (R00509)
Cytidine monophosphate + Water <=> Cytidine + Phosphate (R00511)
Adenosine triphosphate + Cytidine <=> ADP + Cytidine monophosphate (R00513; PMID 22102590)
Cytidine triphosphate + Water <=> Cytidine monophosphate + Pyrophosphate (R00515)
Uridine triphosphate + Cytidine <=> Uridine 5'-diphosphate + Cytidine monophosphate (R00516)
Guanosine triphosphate + Cytidine <=> Guanosine diphosphate + Cytidine monophosphate (R00517)
Formic acid + NAD <=> Hydrogen ion + Carbon dioxide + NADH (R00519; PMID 22102590)
S-Formylglutathione + Water <=> Formic acid + Glutathione (R00527)